Organism: Bacillus licheniformis DSM 13
Source: RegPrecise 3
Regulator type: RNA regulatory element
Size: 2 genes in 2 operons
Method: comparative genomics reconstruction; positions are relative to the first gene's start codon

Regulated operons:
Operon ykoY
  Element: TTTATCCCAAAGGGG... at -222 (score 76.2)
  ykoY (BLi01498): Membrane protein TerC, possibly involved in tellurium resistance
Operon yybP
  Element: AATACTCCAAAGGGG... at -314 (score 75.9)
  yybP (BLi00708): Putative secreted protein

Regulon: yybP-ykoY regulon
Regulator family: RF00080
Regulog: yybP-ykoY - Bacillales
